Reaction: reduced [NADPH--hemoprotein reductase] + 7alpha-hydroxycholest-4-en-3-one + O2 = oxidized [NADPH--hemoprotein reductase] + 7alpha,12alpha-dihydroxycholest-4-en-3-one + H2O
Not balanced or not checked.
Compounds:
- reduced [NADPH--hemoprotein reductase] (MNXM1090405; rheaG:11964)
- 7alpha-hydroxycholest-4-en-3-one (MNXM730346; chebi:17899), C27H44O2, charge 0, SMILES CC(C)CCC[C@@H](C)[C@H]1CC[C@H]2[C@@H]3[C@H](O)CC4=CC(=O)CC[C@]4(C)[C@H]3CC[C@]12C
- O2 (MNXM735438; chebi:15379), O2, charge 0, SMILES O=O
- oxidized [NADPH--hemoprotein reductase] (MNXM1090406; rheaG:11965)
- 7alpha,12alpha-dihydroxycholest-4-en-3-one (MNXM741570; chebi:28477), C27H44O3, charge 0, SMILES CC(C)CCC[C@@H](C)[C@H]1CC[C@H]2[C@@H]3[C@H](O)CC4=CC(=O)CC[C@]4(C)[C@H]3C[C@H](O)[C@]12C
- H2O (WATER; mnx:WATER), H2O, charge 0, SMILES [H]O[H]

The same reaction in each source database:
- Rhea: 7alpha-hydroxycholest-4-en-3-one + reduced [NADPH--hemoprotein reductase] + O2 = 7alpha,12alpha-dihydroxycholest-4-en-3-one + oxidized [NADPH--hemoprotein reductase] + H2O + H(+)

Names: 5beta-cholestane-3alpha,7alpha-diol 12alpha-hydroxylase
EC numbers: 1.14.14.139 (5beta-cholestane-3alpha,7alpha-diol 12alpha-hydroxylase)
Source identifiers: Rhea 46752
MetaNetX MNXR168933
